etv4 (ZFIN:ZDB-GENE-990415-71)
Organism: Danio rerio
Type: Gene Ontology causal activity model

Annotated activities:
- etv4 acts causally upstream of or within pronephros development [genetic interaction: PMID 21184241]
- etv4 acts causally upstream of or within limb morphogenesis [genetic interaction: PMID 19386268]
- etv4 acts causally upstream of or within pronephric nephron tubule epithelial cell differentiation [genetic interaction: PMID 26827902]
- etv4 has sequence-specific DNA binding [direct assay: PMID 9671318]